Pathway: pyridoxal 5'-phosphate biosynthesis
Organism: Francisella tularensis subsp. holarctica (strain OSU18)

Class: Cofactor biosynthesis

Member: Pyridoxal 5'-phosphate synthase subunit PdxS, gene pdxS (FTH_1496), UniProt Q0BKT2, EC 4.3.3.6
  aldehydo-D-ribose 5-phosphate + D-glyceraldehyde 3-phosphate + L-glutamine = pyridoxal 5'-phosphate + L-glutamate + phosphate + 3 H2O + H(+) [RHEA:31507]
  Function: Catalyzes the formation of pyridoxal 5'-phosphate from ribose 5-phosphate (RBP), glyceraldehyde 3-phosphate (G3P) and ammonia. The ammonia is provided by the PdxT subunit. Can also use ribulose 5-phosphate and dihydroxyacetone phosphate as substrates, resulting from enzyme-catalyzed isomerization of RBP and G3P, respectively.
  Evidence for the pathway: by sequence model
Member: Pyridoxal 5'-phosphate synthase subunit PdxT, gene pdxT (FTH_1495), UniProt Q0BKT3, EC 4.3.3.6, 3.5.1.2
  aldehydo-D-ribose 5-phosphate + D-glyceraldehyde 3-phosphate + L-glutamine = pyridoxal 5'-phosphate + L-glutamate + phosphate + 3 H2O + H(+) [RHEA:31507]
  L-glutamine + H2O = L-glutamate + NH4(+) [RHEA:15889]
  Evidence for the pathway: by sequence model
